Murein Recycling in Escherichia coli str. K-12 substr. DH10B
Subsystem of iECDH10B_1368, a genome-scale metabolic model of Escherichia coli str. K-12 substr. DH10B. It holds 38 reactions and 29 genes.

- D-Alanyl-D-alanine + H2O => 2 D-Alanine in the cytosol. D-alanine-D-alanine dipeptidase (EC 3.4.13.22), encoded by ddpX.
- H2O + Two disacharide linked murein units, tripeptide crosslinked tetrapeptide (A2pm->D-ala) (middle of chain) => Two linked disacharide tetrapeptide and tripeptide murein units (uncrosslinked, middle of chain) in the periplasm. Murein D,D-endopeptidase (murein3px4p) (periplasm), encoded by dacB or mepA or pbpG.
- Two linked disacharide tetrapeptide and tripeptide murein units (uncrosslinked, middle of chain) => N-Acetyl-D-glucosamine(anhydrous)N-Acetylmuramyl-tripeptide + N-Acetyl-D-glucosamine(anhydrous)N-Acetylmuramyl-tetrapeptide in the periplasm. Murein lytic transglycosylase (murein4p3p) (periplasm), encoded by emtA or yfhD or mltC or slt or mltA or mltB.
- N-Acetyl-D-glucosamine(anhydrous)N-Acetylmuramyl-tripeptide + H2O => L-alanine-D-glutamate-meso-2,6-diaminoheptanedioate + N-Acetyl-D-glucosamine(anhydrous)N-Acetylmuramic acid in the periplasm. N-Acetyl-D-glucosamine(anhydrous)N-Acetylmuramyl-tripeptide amidase (periplasm), encoded by amiA or amiC or amiB.
- L-alanine-D-glutamate-meso-2,6-diaminoheptanedioate [periplasm] + ATP [cytosol] + H2O [cytosol] => L-alanine-D-glutamate-meso-2,6-diaminoheptanedioate [cytosol] + ADP [cytosol] + H+ [cytosol] + Phosphate [cytosol]. Tripeptide (LalaDgluMdap) transport via ABC system (periplasm), encoded by mppA and oppB and oppC and oppD and oppF.
- L-alanine-D-glutamate-meso-2,6-diaminoheptanedioate + H2O => Meso-2,6-Diaminoheptanedioate + L-alanine-D-glutamate in the cytosol. L-alanyl-gamma-D-glutamyl-meso-diaminopimelate hydrolase, encoded by mpaA.
- L-alanine-D-glutamate <=> L-alanine-L-glutamate in the cytosol. L-alanyl-gamma-glutamate epimerase (EC 5.1.1.20), encoded by ycjG.
- L-alanine-L-glutamate + H2O => L-Alanine + L-Glutamate in the cytosol. L-alanyl-gamma-L-glutamate peptidase (EC 3.4.13.18), encoded by pepD.
- L-alanine-D-glutamate-meso-2,6-diaminoheptanedioate + ATP + UDP-N-acetylmuramate => ADP + H+ + Phosphate + UDP-N-acetylmuramoyl-L-alanyl-D-gamma-glutamyl-meso-2,6-diaminopimelate in the cytosol. UDP-N-acetylmuramate:L-alanyl-gamma-D-glutamyl-meso-diaminopimelate ligase, encoded by mpl.
- N-Acetyl-D-glucosamine(anhydrous)N-Acetylmuramic acid [periplasm] + H+ [periplasm] => N-Acetyl-D-glucosamine(anhydrous)N-Acetylmuramic acid [cytosol] + H+ [cytosol]. GlcNAc-anhMurNAc transport in via proton symport (periplasm), encoded by ampG.
- N-Acetyl-D-glucosamine(anhydrous)N-Acetylmuramic acid + H2O => N-Acetyl-D-glucosamine + 1,6-anhydrous-N-Acetylmuramate in the cytosol. N-Acetyl-D-glucosamine(anhydrous)N-Acetylmuramyl beta -1,4-N-acetylglucosaminidase, encoded by nagZ.
- N-Acetyl-D-glucosamine + ATP => N-Acetyl-D-glucosamine 6-phosphate + ADP + H+ in the cytosol. N-acetylglucosamine kinase (EC 2.7.1.59), encoded by nagK.
- 1,6-anhydrous-N-Acetylmuramate + ATP + H2O => N-acetylmuramate 6-phosphate + ADP + H+ in the cytosol. 1,6-anhydrous-N-Acetylmuramate kinase, encoded by anmK.
- N-Acetyl-D-glucosamine(anhydrous)N-Acetylmuramyl-tripeptide [periplasm] + H+ [periplasm] => N-Acetyl-D-glucosamine(anhydrous)N-Acetylmuramyl-tripeptide [cytosol] + H+ [cytosol]. GlcNAc-anhMurNAc tripeptide transport in via proton symport (periplasm), encoded by ampG.
- N-Acetyl-D-glucosamine(anhydrous)N-Acetylmuramyl-tripeptide + H2O => L-alanine-D-glutamate-meso-2,6-diaminoheptanedioate + N-Acetyl-D-glucosamine(anhydrous)N-Acetylmuramic acid in the cytosol. N-Acetyl-D-glucosamine(anhydrous)N-Acetylmuramyl-tripeptide amidase, encoded by ampD.
- N-Acetyl-D-glucosamine(anhydrous)N-Acetylmuramyl-tripeptide + H2O => N-Acetyl-D-glucosamine + 1,6-anhydrous-N-Acetylmuramyl-tripeptide in the cytosol. N-Acetyl-D-glucosamine(anhydrous)N-Acetylmuramyl-tripeptide beta -1,4-N-acetylglucosaminidase, encoded by nagZ.
- 1,6-anhydrous-N-Acetylmuramyl-tripeptide + H2O => L-alanine-D-glutamate-meso-2,6-diaminoheptanedioate + 1,6-anhydrous-N-Acetylmuramate in the cytosol. Anhydrous-N-Acetylmuramyl-tripeptide amidase, encoded by ampD.
- N-Acetyl-D-glucosamine(anhydrous)N-Acetylmuramyl-tetrapeptide + H2O => L-alanine-D-glutamate-meso-2,6-diaminoheptanedioate-D-alanine + N-Acetyl-D-glucosamine(anhydrous)N-Acetylmuramic acid in the periplasm. N-Acetyl-D-glucosamine(anhydrous)N-Acetylmuramyl-tetrapeptide amidase (periplasm), encoded by amiA or amiC or amiB.
- L-alanine-D-glutamate-meso-2,6-diaminoheptanedioate-D-alanine + H2O => L-alanine-D-glutamate-meso-2,6-diaminoheptanedioate + D-Alanine in the periplasm. Tetrapeptide L,D-carboxypeptidase (periplasm), no gene assigned.
- L-alanine-D-glutamate-meso-2,6-diaminoheptanedioate-D-alanine [periplasm] + ATP [cytosol] + H2O [cytosol] => L-alanine-D-glutamate-meso-2,6-diaminoheptanedioate-D-alanine [cytosol] + ADP [cytosol] + H+ [cytosol] + Phosphate [cytosol]. Tetrapeptide (LalaDgluMdapDala) transport via ABC system (periplasm), encoded by oppA and oppB and oppC and oppD and oppF.
- L-alanine-D-glutamate-meso-2,6-diaminoheptanedioate-D-alanine + H2O => L-alanine-D-glutamate-meso-2,6-diaminoheptanedioate + D-Alanine in the cytosol. Tetrapeptide L,D-carboxypeptidase, encoded by ldcA.
- L-alanine-D-glutamate-meso-2,6-diaminoheptanedioate-D-alanine + ATP + UDP-N-acetylmuramate => ADP + H+ + Phosphate + UDP-N-acetylmuramoyl-L-alanyl-D-gamma-glutamyl-meso-2,6-diaminopimelate-D-alanine in the cytosol. UDP-N-acetylmuramate:L-alanyl-gamma-D-glutamyl-meso-diaminopimelate-D-alanine ligase, encoded by mpl.
- H2O + UDP-N-acetylmuramoyl-L-alanyl-D-gamma-glutamyl-meso-2,6-diaminopimelate-D-alanine => D-Alanine + UDP-N-acetylmuramoyl-L-alanyl-D-gamma-glutamyl-meso-2,6-diaminopimelate in the cytosol. UDP-N-acetylmuramoyl-L-alanyl-D-gamma-glutamyl-meso-2,6-diaminopimelate-D-alanine L,D-carboxypeptidase, encoded by ldcA.
- N-Acetyl-D-glucosamine(anhydrous)N-Acetylmuramyl-tetrapeptide + H2O => D-Alanine + N-Acetyl-D-glucosamine(anhydrous)N-Acetylmuramyl-tripeptide in the periplasm. N-Acetyl-D-glucosamine(anhydrous)N-Acetylmuramyl-tetrapeptide L,D-carboxypeptidase (periplasmic), no gene assigned.
- N-Acetyl-D-glucosamine(anhydrous)N-Acetylmuramyl-tetrapeptide [periplasm] + H+ [periplasm] => N-Acetyl-D-glucosamine(anhydrous)N-Acetylmuramyl-tetrapeptide [cytosol] + H+ [cytosol]. GlcNAc-anhMurNAc tetrapeptide transport in via proton symport (periplasm), encoded by ampG.
- N-Acetyl-D-glucosamine(anhydrous)N-Acetylmuramyl-tetrapeptide + H2O => L-alanine-D-glutamate-meso-2,6-diaminoheptanedioate-D-alanine + N-Acetyl-D-glucosamine(anhydrous)N-Acetylmuramic acid in the cytosol. N-Acetyl-D-glucosamine(anhydrous)N-Acetylmuramyl-tetrapeptide amidase, encoded by ampD.
- N-Acetyl-D-glucosamine(anhydrous)N-Acetylmuramyl-tetrapeptide + H2O => D-Alanine + N-Acetyl-D-glucosamine(anhydrous)N-Acetylmuramyl-tripeptide in the cytosol. N-Acetyl-D-glucosamine(anhydrous)N-Acetylmuramyl-tetrapeptide L,D-carboxypeptidase, encoded by ldcA.
- N-Acetyl-D-glucosamine(anhydrous)N-Acetylmuramyl-tetrapeptide + H2O => N-Acetyl-D-glucosamine + 1,6-anhydrous-N-Acetylmuramyl-tetrapeptide in the cytosol. N-Acetyl-D-glucosamine(anhydrous)N-Acetylmuramyl-tetrapeptide beta -1,4-N-acetylglucosaminidase, encoded by nagZ.
- 1,6-anhydrous-N-Acetylmuramyl-tetrapeptide + H2O => L-alanine-D-glutamate-meso-2,6-diaminoheptanedioate-D-alanine + 1,6-anhydrous-N-Acetylmuramate in the cytosol. Anhydrous-N-Acetylmuramyl-tetrapeptide amidase, encoded by ampD.
- 1,6-anhydrous-N-Acetylmuramyl-tetrapeptide + H2O => D-Alanine + 1,6-anhydrous-N-Acetylmuramyl-tripeptide in the cytosol. Anhydrous-N-Acetylmuramyl-tetrapeptide L,D-carboxypeptidase, encoded by ldcA.
- H2O + Two disacharide linked murein units, pentapeptide crosslinked tetrapeptide (A2pm->D-ala) (middle of chain) => Two linked disacharide pentapeptide and tetrapeptide murein units (uncrosslinked, middle of chain) in the periplasm. Murein D,D-endopeptidase (murein5px4p) (periplasm), encoded by dacB or mepA or pbpG.
- H2O + Three disacharide linked murein units (tetrapeptide crosslinked tetrapeptide (A2pm->D-ala) & tetrapeptide corsslinked tetrapeptide (A2pm->D-ala)) (middle of chain) => Three disacharide linked murein units (tetrapeptide crosslinked tetrapeptide (A2pm->D-ala), one uncrosslinked tetrapaptide) (middle of chain) in the periplasm. Murein D,D-endopeptidase (murein4px4px4p) (periplasm), encoded by dacB or mepA or pbpG.
- Three disacharide linked murein units (tetrapeptide crosslinked tetrapeptide (A2pm->D-ala), one uncrosslinked tetrapaptide) (middle of chain) => N-Acetyl-D-glucosamine(anhydrous)N-Acetylmuramyl-tetrapeptide + Two disacharide linked murein units, tetrapeptide corsslinked tetrapeptide (A2pm->D-ala) (middle of chain) in the periplasm. Murein lytic transglycosylase (murein4px4p4p) (periplasm), encoded by mltB or emtA or mltC or yfhD or slt or mltA.
- H2O + Two disacharide linked murein units, tetrapeptide corsslinked tetrapeptide (A2pm->D-ala) (middle of chain) => Two linked disacharide tetrapeptide murein units (uncrosslinked, middle of chain) in the periplasm. Murein D,D-endopeptidase (murein4px4p) (periplasm), encoded by dacB or mepA or pbpG.
- Two linked disacharide tetrapeptide murein units (uncrosslinked, middle of chain) => 2 N-Acetyl-D-glucosamine(anhydrous)N-Acetylmuramyl-tetrapeptide in the periplasm. Murein lytic transglycosylase (murein4p4p) (periplasm), encoded by yfhD or mltC or slt or mltA or mltB or emtA.
- H2O + Two disacharide linked murein units, tripeptide crosslinked tripeptide (A2pm->A2pm) (middle of chain) => Two linked disacharide tripeptide murein units (uncrosslinked, middle of chain) in the periplasm. Murein L,D-endopeptidase (murein3px3p) (periplasm), no gene assigned.
- Two linked disacharide tripeptide murein units (uncrosslinked, middle of chain) => 2 N-Acetyl-D-glucosamine(anhydrous)N-Acetylmuramyl-tripeptide in the periplasm. Murein lytic transglycosylase (murein3p3p) (periplasm), encoded by emtA or mltC or yfhD or slt or mltA or mltB.
- H2O + Two disacharide linked murein units, pentapeptide corsslinked tripeptide (A2pm->A2pm) (middle of chain) => Two linked disacharide pentapeptide and tripeptide murein units (uncrosslinked, middle of chain) in the periplasm. Murein L,D-endopeptidase (murein5px3p) (periplasm), no gene assigned.

Genes: mppA, oppB, oppC, oppD, oppF, ldcA, oppA, nagK, ampD, amiA, amiC, amiB, nagZ, ampG, ddpX, ycjG, anmK, mpaA, pepD, dacB, mepA, pbpG, yfhD, mltC, slt, mltA, mltB, emtA, mpl